REN mutation
KEGG variant 5972v1, Homo sapiens
Type: Loss of function
Gene: REN  renin

[Variations]
- mutations; OmimVar: 179820

[Networks]
- Renin-angiotensin-aldosterone signaling (nt06316)

[Diseases]
- Renal tubular dysgenesis (H00575)

[References]
- Gribouval O et al. Mutations in genes in the renin-angiotensin system are associated with autosomal recessive renal tubular dysgenesis. Nat Genet 37:964-8 (2005) doi:10.1038/ng1623
